Reaction: UTP (MNXM1101474) + ATP (MNXM3) + NH4(+) (MNXM729302) = CTP (MNXM1103718) + 2 H(+) (MNXM1) + ADP (MNXM40333) + phosphate (MNXM9)
Mass and charge balanced.
Compounds:
- UTP (MNXM1101474; chebi:46398), C9H11N2O15P3, charge -4, SMILES O=C1C=CN([C@@H]2O[C@H](COP(=O)([O-])OP(=O)([O-])OP(=O)([O-])[O-])[C@@H](O)[C@H]2O)C(=O)N1
- ATP (MNXM3; chebi:30616), C10H12N5O13P3, charge -4, SMILES NC1=NC=NC2=C1N=CN2[C@@H]1O[C@H](COP(=O)([O-])OP(=O)([O-])OP(=O)([O-])[O-])[C@@H](O)[C@H]1O
- NH4(+) (MNXM729302; chebi:28938), H4N, charge 1, SMILES [H][N+]([H])([H])[H]
- CTP (MNXM1103718; chebi:37563), C9H12N3O14P3, charge -4, SMILES NC1=NC(=O)N([C@@H]2O[C@H](COP(=O)([O-])OP(=O)([O-])OP(=O)([O-])[O-])[C@@H](O)[C@H]2O)C=C1
- H(+) (MNXM1; mnx:PROTON), H, charge 1, SMILES [H+]
- ADP (MNXM40333; chebi:456216), C10H12N5O10P2, charge -3, SMILES NC1=NC=NC2=C1N=CN2[C@@H]1O[C@H](COP(=O)([O-])OP(=O)([O-])[O-])[C@@H](O)[C@H]1O
- phosphate (MNXM9; chebi:43474), HO4P, charge -2, SMILES [H]OP(=O)([O-])[O-]

The same reaction in each source database:
- BiGG: ADP C10H12N5O10P2 + CTP C9H12N3O14P3 + 2 H+ + Phosphate = ATP C10H12N5O13P3 + Ammonium + UTP C9H11N2O15P3
- BiGG: ADP C10H12N5O10P2 + CTP C9H12N3O14P3 + H+ + Phosphate = ATP C10H12N5O13P3 + UTP C9H11N2O15P3 + Ammonia
- BiGG: ADP C10H12N5O10P2 + 2 H+ + Phosphate + CTP C9H12N3O14P3 = ATP C10H12N5O13P3 + Ammonium + UTP C9H11N2O15P3
- KEGG: ATP + UTP + Ammonia <=> ADP + Orthophosphate + CTP
- MetaCyc: ATP + UTP + ammonia => ADP + phosphate + CTP + H+
- Rhea: UTP + NH4(+) + ATP = CTP + ADP + phosphate + 2 H(+)
- SABIO-RK: ATP + NH3 + UTP = ADP + Phosphate + CTP
- ModelSEED: ATP + NH3 + UTP = ADP + Phosphate + CTP + 2 H+
- VMH: Ammonium + ATP + UTP => 2 h + ADP + hydrogenphosphate + CTP

Names: CTP synthase NH3; CTP synthase (NH3); UTP:ammonia ligase (ADP-forming); CTP synthase 1; CTPsynthase-NH3; R00571; UTP:ammonia ligase(ADP-forming); CTPS1; rxn585_v; rxn585_r; CTP synthase (glutamine hydrolyzing)
EC numbers: 6.3.4.2 (CTP synthase (glutamine hydrolyzing))
Source identifiers: BiGG CTPS1, BiGG CTPS1_2, BiGG CTPS1n, KEGG R00571, MetaCyc RXN-14325, Rhea 16597, SABIO-RK 458, ModelSEED rxn00410, ModelSEED rxn30073, ModelSEED rxn32019, ModelSEED rxn32058, VMH CTPS1
MetaNetX MNXR190281
